Organism: Homo sapiens
Source: UniProt keyword, keyword

Members (246):
ACAN, ADAM11, ADAM12, ADAM15, ADAM18, ADAM19, ADAM2, ADAM20, ADAM21, ADAM22, ADAM23, ADAM28, ADAM29, ADAM30, ADAM32, ADAM33, ADAM5, ADAM8, ADGRE1, ADGRE2, ADGRE3, ADGRE4P, ADGRE5, ADGRL4, AGRN, AREG, ASTN1, ASTN2, ATRAID, ATRN, ATRNL1, BCAN, BMP1, BTC, C1R, C1S, C6, C7, C8A, C8B, C9, CCBE1, CD248, CD93, CELSR1, CELSR2, CELSR3, CFC1, CFC1B, CLEC14A
CLEC18A, CLEC18B, CLEC18C, CNTNAP1, CNTNAP2, CNTNAP3, CNTNAP3B, CNTNAP4, CNTNAP5, COMP, CRB1, CRB2, CRELD1, CRELD2, CRIPTO, CRIPTO3, CRTAC1, CSPG5, CUBN, DLK1, DLK2, DLL1, DLL3, DLL4, DNER, EDIL3, EFEMP1, EFEMP2, EGF, EGFEM1P, EGFL6, EGFL7, EGFL8, EGFLAM, EPGN, EREG, EYS, F10, F12, F7, F9, FAT1, FAT2, FAT3, FAT4, FBLN1, FBLN2, FBLN5, FBLN7, FBN1
FBN2, FBN3, GAS6, GP2, HABP2, HBEGF, HEG1, HGFAC, HHIP, HMCN1, HMCN2, HSPG2, HYAL1, HYAL2, HYAL3, HYAL4, IMPG2, ITGB1, ITGB2, ITGB3, ITGB4, ITGB5, ITGB6, ITGB7, ITGB8, ITGBL1, JAG1, JAG2, LDLR, LRP1, LRP1B, LRP2, LRP4, LRP5, LRP6, LRP8, LTBP1, LTBP2, LTBP3, LTBP4, MALRD1, MASP1, MASP2, MATN1, MATN2, MATN3, MATN4, MEGF10, MEGF11, MEGF6
MEGF8, MEP1A, MEP1B, MFGE8, MMRN1, MUC12, MUC13, MUC3A, MUC3B, MUC4, NAGPA, NBPF26, NCAN, NELL1, NELL2, NID1, NID2, NOTCH1, NOTCH2, NOTCH2NLA, NOTCH2NLB, NOTCH2NLC, NOTCH2NLR, NOTCH3, NOTCH4, NPNT, NRG1, NRG2, NRG3, NRG4, NRXN1, NRXN2, NRXN3, OIT3, OTOG, PAMR1, PEAR1, PGAP6, PLAT, PLAU, PRF1, PROC, PROS1, PROZ, PTGS1, RELN, SCARF1, SCARF2, SCUBE1, SCUBE2
SCUBE3, SELE, SELL, SELP, SLIT1, SLIT2, SLIT3, SNED1, SORL1, SSPOP, STAB1, STAB2, SUSD1, SVEP1, TEK, TENM1, TENM2, TENM3, TENM4, TGFA, THBD, THBS1, THBS2, THBS3, THBS4, TIE1, TLL1, TLL2, TMEFF1, TMEFF2, TMEM8B, TNC, TNN, TNR, TNXB, TPO, UMOD, UMODL1, VASN, VCAN, VLDLR, VWA2, VWCE, VWDE, WIF1, ZAN

Category: EGF-like domain